Pathway figure: Ubiquitin-dependent BRI1 endocytosis and degradation
Paper: Brassinosteroid Signaling Dynamics: Ubiquitination-Dependent Regulation of Core Signaling Components. Riguang Qiu, et al. Int J Mol Sci. 2025 May;26(10). PMC12111011, F3
Candidate Homo sapiens genes, from OCR of the figure and alias matching: AP2A1, TFAP2A, AP2A2, FABP4, GTF3A, PSMA1, PSMA2, PSMA3, PSMA4, PSMA5, PSMA6, PSMA7, PSMA8, PSMB1, PSMB10, PSMB2, PSMB3, PSMB4, PSMB5, PSMB6, PSMB7, PSMB8, PSMB9, PSMC1, PSMC2, PSMC3, PSMC4, PSMC5, PSMC6, PSMD1, PSMD10, PSMD11, PSMD12, PSMD13, PSMD14, PSMD2, PSMD3, PSMD4, PSMD5, PSMD6, PSMD7, PSMD8, PSMD9, PSME1, PSME2, PSME3, PSMF1, SEM1, USP5, TG, FLOT1, SYVN1

Caption: Overview of the ubiquitin-dependent BRI1 endocytosis and degradation. The ubiquitin molecules are transferred by ubiquitin-conjugating enzymes UBC35/36 to the E3 ligases PUB12/13, which ubiquitinate the cell membrane-localized BRI1 to form K63-linked ubiquitin chains. ELT1, which is also localized to the cell membrane, can inhibit the ubiquitination of BRI1. Ubiquitinated BRI1 is recognized by TASH3 and internalized through the CME pathway, although it can also be internalized via the CIE pathway. The vesicles formed by endocytosis are transmitted to the TGN/EE, and finally through MVB enter the vacuole for degradation. During the endocytosis and transmission process, deubiquitinating enzymes UBP12/13 and AMSH3 can remove the ubiquitination from BRI1, allowing it to return to the cell membrane via vesicles. BIL4, localized on the vacuole membrane, also serves as a recognition protein for ubiquitinated BRI1 entering the vacuole. Misfolded BRI1 synthesized in the endoplasmic reticulum is recognized by the Hrd1 complex within the ERAD system, where ubiquitin molecules are transferred by ubiquitin-conjugating enzyme UBC32 to E3 ligase HRD1, leading to K48 chain and proteasomal degradation in the cytoplasm. OsSMG3 and SiSGD1 can also utilize the ubiquitin molecules transferred by the UBC32 homologs OsDGS1 and SiUBC32, resulting in BRI1 ubiquitination and proteasomal degradation
